Vinblastine (cpd04440) in ModelSEED biochemistry

formula C46H60N4O9, charge 2, mass 811.0; SMILES CC[C@]1(O)C[C@H]2C[NH+](CCc3c([nH]c4ccccc34)[C@@](C(=O)OC)(c3cc4c(cc3OC)N(C)[C@H]3[C@@](O)(C(=O)OC)[C@H](OC(C)=O)[C@]5(CC)C=CC[NH+]6CC[C@]43[C@@H]65)C2)C1; InChIKey JXLYSJRDGCGARV-XQKSVPLYSA-P

Synonyms: vincaleukoblastine

KEGG C07201; MetaCyc CPD-7858

Consumed in:
- Vinblastine => H2O + 3',4'-Anhydrovinblastine (rxn04090)
- Vinblastine => Vincristine (rxn04091)
- Vinblastine => H2O + alpha-3',4'-anhydrovinblastine (rxn22319)
- O2 + Vinblastine => H2O + Vincristine (rxn43447)